MIBiG BGC0000290: A-47934

Organism: Streptomyces toyocaensis (NCBI taxon 55952)
Biosynthetic class: NRPS, Type I (thioesterases AAM80536.1 (Type I); release by hydrolysis)
Locus: U82965.2. Evidence linking the locus to the compound: Enzymatic assays; Heterologous expression
Annotation: completeness complete, quality questionable.

Glycopeptide stereochemistry is known not to correlate with the presence of E domains.

Compounds
- A-47934: C58H44Cl3N7O21S, 1311.1377 Da; SMILES N[C@@H]1C2=CC=C(OS(O)(=O)=O)C(OC3=CC(=CC(O)=C3)[C@@H]3NC(=O)[C@@H](CC4=CC(Cl)=C(OC5=C(O)C6=CC(=C5)[C@@H](NC3=O)C(=O)N[C@@H]3C5=CC(Cl)=C(O)C(=C5)C5=C(O)C=C(O)C=C5[C@H](NC(=O)[C@@H](NC3=O)[C@H](O)C3=CC=C(O6)C(Cl)=C3)C(O)=O)C=C4)NC1=O)=C2; bioactivity: antibacterial; database ids npatlas:NPA014694

Assembly line
Module 1 on AAM80539.1 (NRPS type1): condensation - adenylation selecting 4-hydroxyphenylglycine [Structure-based inference] - epimerase
Module 2 on AAM80539.1 (NRPS type1): condensation - adenylation selecting tyrosine [Structure-based inference] - epimerase
Module 3 on AAM80538.1 (NRPS type1): condensation - adenylation selecting 3,5-dihydroxyphenylglycine [Structure-based inference]
Module 4 on AAM80537.1 (NRPS type1): condensation - adenylation selecting 4-hydroxyphenylglycine [Structure-based inference] - epimerase
Module 5 on AAM80537.1 (NRPS type1): condensation - adenylation selecting 4-hydroxyphenylglycine [Structure-based inference] - epimerase
Module 6 on AAM80537.1 (NRPS type1): condensation - adenylation selecting tyrosine [Structure-based inference]
Module 7 on AAM80536.1 (NRPS type1): condensation - adenylation selecting 3,5-dihydroxyphenylglycine [Structure-based inference]

Genes, in cluster order
- AAM80527.1: StaN. predicted role: transport
- AAM80528.1: StaM
- staL (AAM80529.1): StaL. role: tailoring (shown by heterologous expression; activity assay)
- AAM80530.1: StaK. predicted role: biosynthetic, additional; domains Trp_halogenase, DAO
- AAM80531.1: StaJ. predicted role: biosynthetic, additional; domains p450
- AAM80532.1: StaI. predicted role: biosynthetic, additional; domains Trp_halogenase
- AAM80533.1: StaH. predicted role: biosynthetic, additional; domains p450
- AAM80534.1: StaG. predicted role: biosynthetic, additional; domains p450
- AAM80535.1: StaF. predicted role: biosynthetic, additional; domains p450
- AAM80536.1: StaD. predicted role: biosynthetic; domain order NRPS-COM_Nterm - Cglyc - AMP-binding - PCP - X - Thioesterase
- AAM80537.1: StaC. predicted role: biosynthetic; domain order NRPS-COM_Nterm - Cglyc - AMP-binding - PCP - Epimerization - TIGR01720 - Cglyc - AMP-binding - PCP - Epimerization - TIGR01720 - Cglyc - AMP-binding - PCP
- AAM80538.1: StaB. predicted role: biosynthetic; domain order NRPS-COM_Nterm - Cglyc - AMP-binding - PCP - Epimerization - TIGR01720 - NRPS-COM_Cterm
- AAM80539.1: StaA. predicted role: biosynthetic; domain order AMP-binding - PCP - Cglyc - AMP-binding - PCP - Epimerization - TIGR01720
- AAM80540.1: StaU. predicted role: transport
- AAM80541.1: VanRst. predicted role: regulatory
- AAM80542.1: VanSst. predicted role: regulatory
- AAM80543.1: StaS
- AAM80544.1: StaR
- AAM80545.1: DpgD. predicted role: biosynthetic, additional; domain order ECH
- AAM80546.1: DpgC. predicted role: biosynthetic, additional; domain order ECH
- AAM80547.1: DpgB. predicted role: biosynthetic, additional; domain order ECH
- AAM80548.1: DpgA. predicted role: biosynthetic; domains Chal_sti_synt_N, Chal_sti_synt_C
- AAM80549.1: HpgT. predicted role: biosynthetic, additional; domain order Aminotran_1_2
- AAM80550.1: Pdh
- AAM80551.1: HmaS
- AAM80552.1: Hmo
- AAM80553.1: StaQ
- AAM80554.1: StaP
- AAM80555.1: StaO
- murX (AAC23581.2): MurX
- DLDHStoy (AAC23583.1): D-lactate dehydrogenase. predicted role: biosynthetic, additional; domains 2-Hacid_dh_C
- DdlM (AAC23582.2): D-alanine:D-alanine ligase-related protein. predicted role: biosynthetic, additional; domains Dala_Dala_lig_N, ATP-grasp_3, Dala_Dala_lig_C, ATP-grasp
- vanXst (AAD02118.1): D-ala-D-ala dipeptidase. predicted role: resistance
- AAD02119.1: unknown

References: PMID 9177243, PMID 12060705, PMID 16492565